Pathway figure: Integrated TF-hormone regulatory network governing stress adaptation in roses
Paper: Engineering resilient roses: molecular insights into biotic and abiotic stress adaptation. Hammad Hussain, et al. Hortic Res. 2026 Mar;13(3). PMC12968139, F6

Caption: Integrated TF-hormone regulatory network governing stress adaptation in roses. The integrated regulatory network illustrates how diverse TF families coordinate hormone-mediated signaling to confer abiotic and biotic stress tolerance in roses. NAC TFs serve as upstream regulators, where RcNAC091 activates RcWRKY71 and ABA biosynthesis genes (RcNCED1, RcABF2, RcABI5), while RcNAC72 interacts with RcABF4 and RcDREB2A to link ABA-dependent and independent pathways. RhNAC31 further bridges ABA and Ca2+ signaling by activating ABI2, ABF4, and CIPK3. ERF members, such as ERF109, interact with WRKY40 to modulate ABA sensitivity and coordinate multiple hormone pathways (ABA, JA, ET, and auxin). MYB TFs (RhMYB96, RmMYB108) modulate ET, JA, and ABA signaling by regulating key biosynthetic and signaling genes (ABA3, ABI1, ABI2, HAI1), contributing to hormone balance and stress resilience. WRKY TFs (RrWRKY1) integrate MAPK phosphorylation cascades with ABA signaling via RrNCED1 and RrABF2, reinforcing ABA biosynthesis and downstream responses. LBD TFs (RrLBD25, RrLBD39, RrLBD40) associate with auxin, JA, and ABA pathways, while RhHB1–RhLOX4 modules suppress JA biosynthesis to fine-tune hormonal cross-regulation. Collectively, these interconnected TF–hormone circuits synchronize ABA biosynthesis, sensitivity, and signaling with other hormonal pathways, establishing a multi-layered transcriptional framework that enhances biotic and abiotic stress tolerance in rose plants
